SIRPA (Homo sapiens): relations recorded in Comparative Toxicogenomics Database
This database curates links between chemicals and genes. Its gene-to-gene pairs are inferred by rule, often only because both genes are linked to the same chemical, so the cited papers may not show a direct effect.

SIRPA changes the state of TNF [PMID 12805067].
SIRPA has its expression controlled by TGFB1 [PMID 30165855].
SIRPA is affected by 17beta-estradiol [PMID 20660070, 22217510, 30165855]; 2,3,7,8-tetrachlorodibenzodioxine [PMID 11007951, 22298810, 22574217, 24680724, 26377647, 34747641]; Aflatoxin B2 alpha [PMID 30157460]; Arsenic Trioxide [PMID 15894607, 27829220]; CGP 52608 [PMID 28238834]; LY294002 [PMID 12805067]; N(alpha)-methyl-L-tryptophan [PMID 31054353]; Selenium [PMID 19244175]; aflatoxin B1 [PMID 27153756]; all-trans-retinoic acid [PMID 15894607, 33167477]; aristolochic acid A [PMID 33212167]; arsenite(3-) [PMID 23974009]; atrazine [PMID 22378314]; benzene [PMID 19162166]; benzo[a]pyrene [PMID 27901495]; calcitriol [PMID 16002434]; copper(II) sulfate [PMID 19549813]; cycloheximide [PMID 11007951]; fonofos [PMID 22847954]; isotretinoin [PMID 20436886]; leflunomide [PMID 28988120]; menadione [PMID 20044591]; methotrexate [PMID 24449571]; nickel atom [PMID 25583101]; nickel sulfate [PMID 22714537].
SIRPA is affected by norethisterone acetate [PMID 22217510]; paracetamol [PMID 21420995, 32479839, 33387578]; parathion [PMID 22847954]; potassium chromate [PMID 22714537]; progesterone [PMID 20660070]; sodium arsenite [PMID 22714537, 37682722]; terbufos [PMID 22847954]; thimerosal [PMID 27188386]; trichostatin A [PMID 24935251, 28542535]; triclosan [PMID 30510588]; tris(2-butoxyethyl) phosphate [PMID 29024780]; valproic acid [PMID 29154799]; vorinostat [PMID 27188386]; wortmannin [PMID 12805067].
SIRPA is in a complex with RORA.